Organism: Homo sapiens
EC: 3.6.5.2
Location: Cytoplasm; Endomembrane system; Cell projection; lamellipodium
General function: Involved in GTP binding
Specific function: Plasma membrane-associated small GTPase which cycles between an active GTP-bound and inactive GDP-bound state. In active state binds to a variety of effector proteins to regulate cellular responses, such as cell spreading and the formation of actin-based protusions including lamellipodia and membrane ruffles
Domains: Ras (PF00071)

## Associated metabolites
Guanosine triphosphate

## Gene Ontology
Component: cell part; intracellular
Function: gtp binding; guanyl ribonucleotide binding; guanyl nucleotide binding; purine nucleotide binding; nucleotide binding; binding
Process: signal transduction; regulation of cellular process; regulation of biological process; biological regulation; intracellular signal transduction; small gtpase mediated signal transduction

## References
PMID 15489334, PMID 18669648, PMID 16982419, PMID 9252344, PMID 9852280, PMID 11956649

Protein: Ras-related C3 botulinum toxin substrate 3 (gene RAC3, UniProt P60763, HMDBP08516, locus 17q25.3); also called p21-Rac3